Dichlorodiphenyl Dichloroethylene
Gymnogyps californianus, Comparative Toxicogenomics Database, MeSH D003633

Dichlorodiphenyl Dichloroethylene results in increased expression of mRNA:
- ESR1, ESR2 (PMID 26372180)

Interactions in context:
- ESR1 protein alternative form affects the susceptibility to Dichlorodiphenyl Dichloroethylene (PMID 31926130)
- ESR2 protein alternative form affects the susceptibility to Dichlorodiphenyl Dichloroethylene (PMID 31926130)
